One subsystem of OptFlux repository model Arabidopsis_core_model, a genome-scale metabolic model of Arabidopsis thaliana: 5 reactions and 55 genes.

- 4 Photon [chloroplast] + 2 Oxidized plastoquinone [chloroplast] + 2 H2O, water [chloroplast] + 4 H+, proton [chloroplast] => 2 Reduced plastoquinone [chloroplast] + O2, oxygen [chloroplast] + 4 H+, proton [lumen]. photosystem II (EC 1.10.3.9), encoded by 2*(psbA [ATCG00020] and psbB [ATCG00680] and psbC [ATCG00280] and psbD [ATCG00270] and psbE [ATCG00580] and psbF [ATCG00570] and psbH [ATCG00710] and psbI [ATCG00080] and psbJ [ATCG00550] and psbK [ATCG00070] and psbL [ATCG00560] and psbM [ATCG00220] and psbN [ATCG00700] and (PSBO1 [AT5G66570] or PSBO2 [AT3G50820]) and PSBP-1 [AT1G06680] and (PSBQA [AT4G21280] or PSBQ-2 [AT4G05180]) and PSBR [AT1G79040] and NPQ4 [AT1G44575] and psbT [ATCG00690] and PSBTN [AT3G21055] and PSBW [AT2G30570] and PSBX [AT2G06520] and PSBY [AT1G67740] and psbZ [ATCG00300]).
- 14 H+, proton [lumen] + 3 ADP [chloroplast] + 3 Orthophosphate [chloroplast] <=> 3 H2O, water [chloroplast] + 11 H+, proton [chloroplast] + 3 ATP [chloroplast]. ATPase_h (EC 3.6.3.14), encoded by FNR1 [AT5G66190] and FNR2 [AT1G20020].
- 2 H+, proton [chloroplast] + Reduced plastoquinone [chloroplast] + 2 Oxidized plastocyanin [chloroplast] => Oxidized plastoquinone [chloroplast] + 4 H+, proton [lumen] + 2 Reduced plastocyanin [chloroplast]. cytochrom b6f complex (EC 1.10.99.1), encoded by 2*(petA [ATCG00540] and petB [ATCG00720] and PETC [AT4G03280] and petD [ATCG00730] and petG [ATCG00600] and petL [ATCG00590] and AT2G26500 and petN [ATCG00210]).
- Photon + Reduced plastocyanin + Oxidized ferredoxin => Oxidized plastocyanin + Reduced ferredoxin in the chloroplast. photosystem I (EC 1.97.1.12), encoded by psaA [ATCG00350] and psaB [ATCG00340] and psaC [ATCG01060] and (PSAD-1 [AT4G02770] or PSAD-2 [AT1G03130]) and (PSAE-1 [AT4G28750] or PSAE-2 [AT2G20260]) and PSAF [AT1G31330] and PSAG [AT1G55670] and (PSAH-1 [AT3G16140] or PSAH2 [AT1G52230]) and psaI [ATCG00510] and psaJ [ATCG00630] and PSAK [AT1G30380] and PSAL [AT4G12800] and PSAN [AT5G64040] and PSAO [AT1G08380] and PSI-P [AT2G46820].
- H+, proton + 2 Reduced ferredoxin + NADP+ => 2 Oxidized ferredoxin + NADPH in the chloroplast. ferredoxin-NADP reductase (EC 1.18.1.2), encoded by FNR1 [AT5G66190] and FNR2 [AT1G20020].

Subsystem: light reactions